monochloropropanediol
Rattus norvegicus, Comparative Toxicogenomics Database, MeSH C585004

Monochloropropanediol results in increased expression of mRNA:
- A3galt2, Abhd2, Acta1, Actb, Actn1, Adcyap1r1, Adgre1, Aif1, Akip1, Aldh1a3, Alox5ap, Amdhd2, Ankrd23, Anxa2, Apoe, Aqr, Arhgap11a, Arhgap4, Arl11, Asns, Ass1, Atf3, Atr, Bcat1, Bcl2a1, Bcl3, Bcr, Bgn, Bin2, Birc5, Bnc2, C1qa, C1qb, C1qtnf5, C3ar1, C7, C8h19orf38, Cadm1, Cass4, Ccdc80, Ccl2, Ccl20, Ccl4, Ccl7, Cd44, Cd53, Cd68, Cd82, Cd83, Cdhr1, Cebpd, Cenpn, Cercam, Chac1, Chi3l1, Chpf2, Ciart, Cilp, Clec10a, Clec4a1, Clec4a2, Clec5a, Clec7a, Clec9a, Clic1, Cmss1, Col1a1, Col3a1, Col6a3, Col8a1, Coq8b, Coro1a, Cotl1, Cpeb1, Crlf1, Crlf2, Csf1r, Csgalnact1, Csrnp1, Cthrc1, Ctsb, Ctsk, Ctsw, Ctsz, Cxcl10, Cxcl13, Cxcl16, Cyba, Cybb, Cygb, Cyp1b1, Cyp7b1, Cyth4, Dab2, Dbp, Dio3, Dok3, Dusp2, Efemp2, Egr1, Egr2, Emp3, Errfi1, F5, Fbn1, Fcgr1a, Fcgr2b, Fgd2, Fgl2, Fibin, Fkbp10, Fkbp1b, Fn1, Folr2, Fos, Fst, Fstl1, Fxyd5, Galnt16, Gfpt2, Gm2a, Gna15, Gpnmb, Gpr132, Gpr37, Gprc5d, Gpx7, Gpx8, Gsr, Gusb, Gzmm, Has1, Hbegf, Hck, Hcls1, Hivep3, Hmox1, Hspa1a, Icam1, Idh1, Ier3, Ifi30, Ifitm1, Igsf10, Il18, Il1b, Il1r1, Il1rn, Inhba, Inpp5d (PMID 39316134)
- Irak4, Irf5, Irf8, Islr, Itgb2, Itgb7, Jak3, Kcnn4, Kctd14, Knstrn, Lbp, Lcp1, Ldlr, Lgals3, Lilrb4, Lox, Loxl1, Loxl2, Lpcat2, Lsp1, Lst1, Ltbp2, Ltk, Lyz2, Mcm6, Mfap5, Mgp, Mmp23, Mnda, Mpzl2, Mrc1, Ms4a6a, Mt1-ps3, Mt2, Mthfd2, Myo1f, Naip6, Napsa, Ncf2, Nes, Nfam1, Nfkbiz, Nmrk2, Nppb, Npw, Numbl, Olfml3, Olr1, Opn3, Orai2, P2ry6, Pak1, Pak1ip1, Parvg, Pcolce, Pde1a, Pdlim7, Plek, Plk3, Polr1g, Pop1, Postn, Pou2f2, Ppp1r15b, Ppt1, Prdx4, Prelp, Prg4, Ptafr, Ptgir, Ptgs1, Ptgs2, Ptprn, Ptpro, Pttg1, Qprt, Rab32, Rab7b, Rbm3, Rbp1, Reg3b, Rgs16, Ripk3, Rnd1, Rnd3, Rplp0, RT1-Ba, RT1-Bb, RT1-Da, RT1-Db1, Runx1, S100a4, S100a6, Sbno2, Sdc1, Serpinb1a, Serpine1, Sesn2, Sfrp4, Sh3bp2, Siglec1, Slamf7, Slamf8, Slamf9, Slc11a1, Slc1a1, Slc1a4, Slc1a7, Slc37a2, Slc9a3, Slfn1, Slpi, Snai1, Snx20, Sphk1, Spi1, Spn, Spon1, Spp1, Srpx2, Srxn1, Stxbp2, Syk, Sypl2, Tac3, Tacc3, Tgfb2, Tgif1, Thbs1, Thbs4, Timp1, Tlr12, Tmem100, Tmem106a, Tnc, Tnfaip6, Tnfrsf11b, Tnfrsf12a, Tnfrsf18, Tnfrsf1a, Trib3, Tubb2b, Tubb6, Txnrd1, Uap1, Ubash3b, Ugdh, Vcam1, Vcan, Vim (PMID 39316134)
- Vsir, Vxn, Wdfy4, Zfp36 (PMID 39316134)
- A4galt, Aadac, Abcb1b, Acp5, Angpt1, Apcs, Atp12a, Avpr1a, Banp, Ca15, Ca8, Ccdc85c, Ccl11, Cdkl5, Cep152, Ces2g, Cldn1, Cntnap4, Coch, Cys1, Dcps, Ddc, Defb20, Degs2, Dpep1, Egfr, Enpp6, F13b, Faim, Fam180a, Fastkd5, Fbln5, Folh1, Garnl3, Gata3, Gck, Gcm1, Glmp, Gprin3, Guf1, Hsd11b2, Kcnk5, Klf9, L3hypdh, Lpin1, Lum, Mapkapk3, Metrn, Mir190a, Mir221, Mir34a, Mir653, Mir672, Nox4, Nphs2, Nr1d1, Nr1d2, Nr1h4, Nup98, Olfml1, Oxgr1, P2ry1, Pcp4, Pde4c, Pdp2, Pdpn, Per1, Pik3r1, Pitpnc1, Pla2g7, Plekhf2, Ppa2, Ppp1r3b, Prep, Rcan1, Rd3, Ren, Retreg1, Rspry1, Sat2, Siae, Slc25a2, Slc25a43, Slc30a2, Slc37a4, Slc49a4, Slc5a2, Slc7a7, Slc7a9, Smg1, Spns2, Sqor, St6galnac3, Steap1, Syne4, Tc2n, Terb1, Tgm2, Ticam1, Timp4, Tmem215, Tmem86a, Tmt1a, Trex2, Trpv5, Uap1l1, Xdh, Yipf7, Zcchc24, Zp2 (PMID 28522335)

Monochloropropanediol results in decreased expression of mRNA:
- Acmsd, Angel2, Aplp1, Atp1b1, Ccl5, Ccn1, Cfap126, Cidea, Cry1, Ctsz, Dao, Dapp1, Dcn, Dnase2, Esm1, Folr2, Gapdh-ps1, Gulp1, Gzma, Ifitm1, Il1b, Isg20, Jdp2, Kcna3, Lilrb4, Lpar6, Lrg1, Lrrc66, Map3k1, Marchf11, Meox2, Mindy1, Mme, Mocs2, Ndst1, Nhlrc1, Nms, Pdzrn3, Polr2i, Ppm1k, Prf1, Prodh2, Ptger3, Rab38, Rac2, Rgs18, Rgs21, Rn5s, Rnf125, Rorc, Rpl24l1, Rsrp1, Sh3yl1, Slc10a2, Slc11a1, Srsf5, St3gal5, Tbxas1, Tm7sf2, Tnfsf13, Tspan4, Utp18 (PMID 28522335)
- Abca8a, Ablim3, Angpt1, Apln, Art1, Asb4, Atp1a2, C1h19orf81, Card9, Clcn4, Cyp2e1, Cyp4b1, Ddit4l, Dhrs7c, Echdc3, Eno3, Fam81a, Fcer2, Glal, Kcna2, Kcnk2, Lysmd4, Magix, Mroh1, Mst1, Myo16, Pcdh20, Pla2g5, Plcl1, Pnpla3, Ptpn5, Rgs17, Tas2r120, Tstd2, Wfdc1, Zbtb16 (PMID 39316134)

Monochloropropanediol results in decreased expression of protein:
- Capg, Coro1a, Crym, Dld, Ftl1, Gda, Gria3, Hspa5, Hspb1, Mybpc3, Myh6, Nckap1, Oxct1, Pdia3, Pnp, Psmc1, Rack1, Serpina3n, Trim72, Tuba1a, Txnrd2, Uba1, Vcl, Vdac2, Vim (PMID 39316134)

Monochloropropanediol results in increased expression of protein:
- Acaa2, Acsf2, Aldh6a1, Atp5f1a, Atp5f1b, Cat, Ecsit, Eno1, Eno3, Etfb, Fh, Fhl2, Hadh, Hadha, Park7, Pcyt2, Pdha1, Ywhae (PMID 39316134)

Monochloropropanediol affects the expression of protein:
- Acat1, Alb, Dlat (PMID 39316134)

Effects on cell and tissue processes:
- monochloropropanediol affects oxylipin metabolic process, in Heart (PMID 39316134)
